Complex: Alpha-GDI-Hsp90 chaperone complex, ATP dependent
Species: Rattus norvegicus
Database: CORUM
Description: While the major pool comprising the cytosolic form of alpha-GDI in the brain is largely found in a complex with Rab3A (PMID:11152757), the authors found that a minor pool of membrane-associated alpha-GDI forms a complex with chaperones present on the synaptic vesicle membrane. The results suggest a novel role for Hsp90 in regulation of the client molecule alpha-GDI in Rab3A function leading to vesicle targeting and fusion at the synapse.
Functions: synaptic vesicle recycling; retrograde transport, vesicle recycling within Golgi; synaptic vesicle transport; synaptic vesicle exocytosis; plasma membrane; transport vesicle
Purification: coimmunoprecipitation
Reference: PMID 12426384

Subunits (4):
- Dnajc5 (DnaJ heat shock protein family (Hsp40) member C5): DnaJ homolog subfamily C member 5 
- Gdi1 (GDP dissociation inhibitor 1): Rab GDP dissociation inhibitor alpha 
- Hspa8 (heat shock protein family A (Hsp70) member 8): Heat shock cognate 71 kDa protein 
- Hsp90aa1 (heat shock protein 90 alpha family class A member 1): Heat shock protein HSP 90-alpha
